Caption: Inhibitory pathway of TC-E in the LPS-induced inflammatory responses. TC-E suppresses the NF-κB signaling by regulating the Src activation. Gene expression of c-Jun is inhibited by TC-E treatment under the LPS-mediated inflammatory conditions. NF-κB, nuclear factor κB; AP-1, activator factor 1; ERK, extracellular signal-regulated kinase; JNK, c-Jun N-terminal kinase; iNOS, inducible nitric oxide synthase; COX-2, cyclooxygeanse-2; IL-1β, interleukin 1β; IL-6, interleukin 6; TC-E, TC-E 5003; LPS, lipopolysaccharide.
Paper: Protein Arginine Methyltransferase 1 (PRMT1) Selective Inhibitor, TC-E 5003, Has Anti-Inflammatory Properties in TLR4 Signaling. Eunji Kim, et al. Int J Mol Sci. 2020 May;21(9):3058. PMC7246892, Figure 5
Pathway figure: Inhibitory pathway of TC-E in the LPS-induced inflammatory responses
